ptch1 (ZFIN:ZDB-GENE-980526-196)
Organism: Danio rerio
Type: Gene Ontology causal activity model

Annotated activities:
- ptch1 acts causally upstream of or within cardioblast differentiation [PMID 18842815]
- ptch1 acts causally upstream of or within retina development in camera-type eye [PMID 19840373]
- ptch1 acts causally upstream of or within negative regulation of muscle organ development [PMID 16765934]
- ptch1 acts causally upstream of or within osteoblast differentiation [PMID 19906866]
- ptch1 acts causally upstream of or within retina morphogenesis in camera-type eye [PMID 22003118]
- ptch1 acts causally upstream of or within intramembranous ossification [PMID 22627283]
- ptch1 acts causally upstream of or within negative regulation of smoothened signaling pathway [PMID 16121254]